SCIN
Organism: Homo sapiens
Identifier: Q9Y6U3
Protein name: Scinderin

Regulation collected from pathway and interaction resources:
- MAP3K3 (Mitogen-activated protein kinase kinase kinase 3) acts on SCIN [PhosphoPoint, SPIKE; PMID 14743216, 17145710]
- RIPK3 (Receptor-interacting serine/threonine-protein kinase 3) acts on SCIN [PhosphoPoint, SPIKE; PMID 14743216, 17145710]
- Signalling regulators without a cited paper, each inhibits SCIN: PIKFYVE, PIP4K2A, PIP4K2B, PIP4K2C, PIP5K1A, PIP5K1B, PIP5K1C [Wang]

Intercellular roles and location: intracellular